Pathway figure: Response of the organellar and nuclear (post)transcriptomes of Arabidopsis to drought
Paper: Response of the organellar and nuclear (post)transcriptomes of Arabidopsis to drought. Duorong Xu, et al. Front Plant Sci. 2023;14:1220928. PMC10387551, F6
Possible Homo sapiens genes, matched automatically to the figure's text: CRY1, MAF1

Caption: Scheme depicting the photoperiod-dependent flowering pathway, together with inputs from light receptors. Note that the components of the flowering pathway are mainly regulated through transcriptional activation or repression. SVP and FLM are components of the ambient-temperature, GA and autonomous pathways. GI acts in both CO-dependent (by suppressing CDF1) and CO-independent branches by either repressing SVP or by promoting miR172 expression to control flowering. Flowering itself is ultimately mediated by FT, which is an inducer of flowering. phyB acts to suppress CO protein activity, whereas phyA, cry1, and cry2 function to enhance the activity of CO. In parallel, phyB affects FT transcription by suppressing PFT1, an upstream activator of FT. Black arrows and T-ends indicate positive or negative regulation, respectively. Red arrows together with numbers indicate fold changes after drought stress. FLM and PHYB transcripts are subject to DAS and IS. Only the main regulatory genes are shown here. The complete flowering time network involves several hundred genes, and is available on the WikiPathways website (https://www.wikipathways.org/index.php/Pathway: WP2312). Modified after and . DAS, differential alternative splicing; IS, isoform switching; temp., temperature; VLE, very low expressed.
